OptFlux repository model iVS941: Transport
Organism: Methanosarcina acetivorans C2A
55 reactions and 137 genes.
The model file names no subsystems; reactions are grouped by the subsystem or pathway that their identifiers have in BiGG, VMH, KEGG or MetaCyc, so a group may be only a fragment of its pathway.

1. 4 Aminobenzoate mitochondrial transport via symport (4ABZt2r)
   4 Aminobenzoate [extra_organism] + H [extra_organism] <=> 4 Aminobenzoate [cytosol] + H [cytosol]

2. R acetoin transport via proton symport (ACTNt2r)
   R Acetoin [extra_organism] + H [extra_organism] <=> R Acetoin [cytosol] + H [cytosol]

3. acetolactate reversible transport via proton symport (ALACt2r)
   S 2 Acetolactate [extra_organism] + H [extra_organism] <=> S 2 Acetolactate [cytosol] + H [cytosol]

4. H exporting ATPase (ATPS1), EC 3.6.3.6
   ATP [cytosol] + H [cytosol] + H2O [cytosol] => ADP [cytosol] + 2 H [extra_organism] + Phosphate [cytosol]
   Genes: MA_RS08700 [MA1678] or MA_RS14860 [MA2833] or MA_RS21300 [MA4082] or MA_RS22895 [MA4378]

5. Cobinamide transport via ABC system (CBIabc), EC 3.6.3.33
   ATP [cytosol] + Cobinamide [extra_organism] + H2O [cytosol] => ADP [cytosol] + Cobinamide [cytosol] + H [cytosol] + Phosphate [cytosol]

6. Cob 1 alamin HBI transport via ABC system (CBL1HBIabc)
   ATP [cytosol] + Cob I alamin HBI [extra_organism] + H2O [cytosol] => ADP [cytosol] + Cob I alamin HBI [cytosol] + H [cytosol] + Phosphate [cytosol]

7. Methanethiol Transport (CH4St)
   Methanethiol [extra_organism] <=> Methanethiol [cytosol]

8. Methane Transport (CH4t)
   methane [extra_organism] <=> methane [cytosol]

9. chlorideion transport out via diffusion (Clt)
   Chloride [extra_organism] <=> Chloride [cytosol]
   Genes: MA_RS18820 [MA3609]

10. cobalt transport in/out via permease no H (COBALTt5)
   Co2 [cytosol] <=> Co2 [extra_organism]
   Genes: corA [MA1721] or MA_RS07460 [MA1436] or MA_RS07465 [MA1437]

11. Dimethylamine symport (DMAt)
   dimethylamine [extra_organism] + H [extra_organism] <=> dimethylamine [cytosol] + H [cytosol]
   Genes: MA_RS00750 [MA0143]

12. Dimethyl sulfide Transport (DMSt)
   Dimethyl sulfide [extra_organism] <=> Dimethyl sulfide [cytosol]

13. ethanolamine transport in/out via proton symport (ETHAt6)
   Ethanolamine [extra_organism] + H [extra_organism] <=> Ethanolamine [cytosol] + H [cytosol]
   Genes: MA_RS00750 [MA0143]

14. iron II transport via ABC system (FE2abc)
   ATP [cytosol] + Fe2 [extra_organism] + H2O [cytosol] => ADP [cytosol] + Fe2 [cytosol] + H [cytosol] + Phosphate [cytosol]
   Genes: feoB [MA3477] or feoB [MA4337] or feoB [MA3477] or feoB [MA4337]

15. iron III transport via ABC system (FE3abc), EC 3.6.3.30
   ATP [cytosol] + Fe3 [extra_organism] + H2O [cytosol] => ADP [cytosol] + Fe3 [cytosol] + H [cytosol] + Phosphate [cytosol]
   Genes: MA_RS04940 [MA0950] or MA_RS05895 [MA1132] or MA_RS06230 [MA1198] or MA_RS06410 [MA1233] or MA_RS11165 [MA2150] or MA_RS14535 [MA2776] or MA_RS17530 [MA3358] or MA_RS18030 [MA3453] or MA_RS18985 [MA3642] or MA_RS20460 [MA3919] or MA_RS23630 [MA4532] or MA_RS24035 [MA4606] or MA_RS04940 [MA0950] or MA_RS05895 [MA1132] or MA_RS06230 [MA1198] or MA_RS06410 [MA1233] or MA_RS11165 [MA2150] or MA_RS14535 [MA2776] or MA_RS18030 [MA3453] or MA_RS18985 [MA3642] or MA_RS20460 [MA3919] or MA_RS23630 [MA4532] or MA_RS24035 [MA4606] or MA_RS04940 [MA0950] or MA_RS05895 [MA1132] or MA_RS06230 [MA1198] or MA_RS06410 [MA1233] or MA_RS11165 [MA2150] or MA_RS14535 [MA2776] or MA_RS17530 [MA3358] or MA_RS18030 [MA3453] or MA_RS18985 [MA3642] or MA_RS20460 [MA3919] or MA_RS23630 [MA4532] or MA_RS24035 [MA4606] or MA_RS06380 [MA1227] or MA_RS06610 [MA1273] or MA_RS04940 [MA0950] or MA_RS05895 [MA1132] or MA_RS06230 [MA1198] or MA_RS06410 [MA1233] or MA_RS11165 [MA2150] or MA_RS14535 [MA2776] or MA2778 or MA_RS17530 [MA3358] or MA_RS18030 [MA3453] or MA_RS18985 [MA3642] or MA_RS20460 [MA3919] or MA_RS20530 [MA3933] or MA_RS23630 [MA4532] or (MA_RS24035 [MA4606] and MA_RS04945 [MA0951]) or MA_RS05890 [MA1131] or MA_RS06235 [MA1199] or MA_RS06415 [MA1234] or MA_RS09630 [MA1847] or MA_RS11160 [MA2149] or MA_RS17535 [MA3359] or MA_RS18025 [MA3452] or MA_RS18980 [MA3641] or MA_RS20470 [MA3921] or MA_RS23635 [MA4533] or MA_RS24030 [MA4605] or MA_RS04945 [MA0951] or MA_RS05890 [MA1131] or MA_RS06235 [MA1199] or MA_RS06415 [MA1234] or MA_RS11160 [MA2149] or MA_RS18980 [MA3641] or MA_RS23635 [MA4533] or MA_RS24030 [MA4605] or MA_RS04945 [MA0951] or MA_RS09630 [MA1847] or MA_RS11160 [MA2149] or MA_RS14530 [MA2774] or MA_RS17535 [MA3359] or MA_RS18025 [MA3452] or MA_RS18980 [MA3641] or MA_RS20470 [MA3921] or MA_RS04945 [MA0951] or MA_RS05890 [MA1131] or MA_RS06235 [MA1199] or MA_RS06415 [MA1234] or MA_RS09630 [MA1847] or MA_RS11160 [MA2149] or MA_RS17535 [MA3359] or MA_RS18025 [MA3452] or MA_RS18980 [MA3641] or MA_RS20470 [MA3921] or MA_RS23635 [MA4533] or (MA_RS24030 [MA4605] and MA_RS05875 [MA1128]) or (MA_RS05885 [MA1130]) or (MA_RS14540 [MA2777]) or (MA_RS06395 [MA1230]) or (MA_RS06400 [MA1231]) or (MA_RS06405 [MA1232]) or (MA_RS09650 [MA1850]) or (MA_RS14520 [MA2772]) or (MA_RS05875 [MA1128]) or (MA_RS05885 [MA1130]) or MA_RS14540 [MA2777]

16. iron III dicitrate transport via ABC system (FEDCabc)
   ATP [cytosol] + 2 Citrate [extra_organism] + Fe3 [extra_organism] + H2O [cytosol] => ADP [cytosol] + 2 Citrate [cytosol] + Fe3 [cytosol] + H [cytosol] + Phosphate [cytosol]
   Genes: MA_RS04950 [MA0952] or MA_RS11195 [MA2156] or MA_RS17525 [MA3357] or (MA_RS18975 [MA3640] and MA_RS11155 [MA2148]) or MA_RS11180 [MA2153] or MA_RS04950 [MA0952] or MA_RS11195 [MA2156] or MA_RS17525 [MA3357] or (MA_RS18975 [MA3640] and MA_RS04945 [MA0951]) or MA_RS05890 [MA1131] or MA_RS06235 [MA1199] or MA_RS06415 [MA1234] or MA_RS09630 [MA1847] or MA_RS11160 [MA2149] or MA_RS17535 [MA3359] or MA_RS18025 [MA3452] or MA_RS18980 [MA3641] or MA_RS20470 [MA3921] or MA_RS24030 [MA4605] or MA_RS04945 [MA0951] or MA_RS05890 [MA1131] or MA_RS06415 [MA1234] or MA_RS09630 [MA1847] or MA_RS11160 [MA2149] or MA_RS17535 [MA3359] or MA_RS18025 [MA3452] or MA_RS18980 [MA3641] or MA_RS20470 [MA3921] or (MA_RS24030 [MA4605] and MA_RS04940 [MA0950]) or (MA_RS06230 [MA1198]) or (MA_RS06410 [MA1233]) or (MA_RS11165 [MA2150]) or (MA_RS14535 [MA2776]) or (MA_RS17530 [MA3358]) or (MA_RS18030 [MA3453]) or (MA_RS18985 [MA3642]) or (MA_RS20460 [MA3919]) or (MA_RS23630 [MA4532]) or (MA_RS24035 [MA4606]) or (MA_RS04940 [MA0950]) or (MA_RS05895 [MA1132]) or (MA_RS06230 [MA1198]) or (MA_RS06410 [MA1233]) or (MA_RS11165 [MA2150]) or (MA_RS14535 [MA2776]) or (MA_RS17530 [MA3358]) or (MA_RS18030 [MA3453]) or (MA_RS18985 [MA3642]) or (MA_RS20460 [MA3919]) or (MA_RS23630 [MA4532]) or MA_RS24035 [MA4606]

17. folate transport via proton simport (FOLt)
   Folate [extra_organism] + H [extra_organism] <=> Folate [cytosol] + H [cytosol]

18. D gluconate transport via proton symport reversible (GLCNt2r)
   D Gluconate [extra_organism] + H [extra_organism] <=> D Gluconate [cytosol] + H [cytosol]
   Genes: MA_RS00105 [MA0021]

19. L glutamate transport via proton symport reversible (GLUt2r)
   L Glutamate [extra_organism] + H [extra_organism] <=> L Glutamate [cytosol] + H [cytosol]

20. Glycine betaine transport via ABC system (GLYBabc)
   ATP [cytosol] + Glycine betaine [extra_organism] + H2O [cytosol] => ADP [cytosol] + Glycine betaine [cytosol] + H [cytosol] + Phosphate [cytosol]
   Genes: MA_RS00325 [MA0063] or MA_RS01500 [MA0282] or MA_RS01715 [MA0323] or MA_RS05840 [MA1120] or MA_RS06420 [MA1235] or MA_RS09070 [MA1747] or MA_RS10955 [MA2110] or MA_RS11140 [MA2145] or MA_RS11800 [MA2275] or MA_RS11835 [MA2282] or MA_RS12885 [MA2478] or MA_RS16575 [MA3171] or MA_RS18685 [MA3582] or MA_RS20370 [MA3903] or MA_RS20645 [MA3957] or MA_RS20665 [MA3960] or MA_RS22205 [MA4253] or (MA_RS22570 [MA4321] and MA_RS11145 [MA2146] and MA_RS11150 [MA2147])

21. hydrogen transport (H2td)
   H2 [cytosol] <=> H2 [extra_organism]

22. ydroxyphenylacetate transport in via proton symporter (HPACt2r)
   4 Hydroxyphenylacetate [extra_organism] + H [extra_organism] <=> 4 Hydroxyphenylacetate [cytosol] + H [cytosol]

23. L isoleucine reversible transport via proton symport (ILEt2r)
   H [extra_organism] + L Isoleucine [extra_organism] <=> H [cytosol] + L Isoleucine [cytosol]
   Genes: MA_RS17940 [MA3437] and MA_RS17945 [MA3438]

24. indole 3 acetate transport via proton symport (IND3ACt2r)
   H [cytosol] + Indole 3 acetate [cytosol] <=> H [extra_organism] + Indole 3 acetate [extra_organism]

25. L leucine reversible transport via proton symport (LEUt2r)
   H [extra_organism] + L Leucine [extra_organism] <=> H [cytosol] + L Leucine [cytosol]
   Genes: MA_RS17940 [MA3437] and MA_RS17945 [MA3438]

26. L lysine transport out via proton antiport reversible (LYSt3r)
   H [extra_organism] + L Lysine [cytosol] <=> H [cytosol] + L Lysine [extra_organism]
   Genes: MA_RS10945 [MA2108] or MA_RS09680 [MA1855]

27. Monomethylamine symport (MMAt)
   H [extra_organism] + monomethylamine [extra_organism] <=> H [cytosol] + monomethylamine [cytosol]
   Genes: MA_RS00750 [MA0143]

28. manganese transport via ABC system (MNabc), EC 3.6.3.35
   ATP [cytosol] + H2O [cytosol] + Mn2 [extra_organism] => ADP [cytosol] + H [cytosol] + Mn2 [cytosol] + Phosphate [cytosol]
   Genes: MA_RS00115 [MA0023] and MA_RS00125 [MA0025] and MA_RS00120 [MA0024]

29. multiple resistance/pH regulation Na /H antiporter (MRP)
   H [cytosol] + Sodium [extra_organism] => H [extra_organism] + Sodium [extra_organism]

30. Nitrogen exchange diffusion (N2tr)
   nitrogen [extra_organism] <=> nitrogen [cytosol]

31. phenylacetate transport in via proton symporter (PACt2r)
   H [extra_organism] + Phenylacetic acid [extra_organism] <=> H [cytosol] + Phenylacetic acid [cytosol]

32. phosphate transport via ABC system (PIabc), EC 3.6.3.27
   ATP [cytosol] + H2O [cytosol] + Phosphate [extra_organism] => ADP [cytosol] + H [cytosol] + 2 Phosphate [cytosol]
   Genes: (pstA [MA0889] and pstB [MA0890] and pstC [MA0888]) or (pstC [MA3094] and MA_RS04620 [MA0887])

33. inorganic diphosphatase one proton translocation (PPA_1), EC 3.6.1.1
   H2O [cytosol] + Diphosphate [cytosol] => H [extra_organism] + 2 Phosphate [cytosol]
   Genes: MA_RS20230 [MA3879] or MA_RS20235 [MA3880]

34. L proline transport via ABC system (PROabc)
   ATP [cytosol] + H2O [cytosol] + L Proline [extra_organism] => ADP [cytosol] + H [cytosol] + Phosphate [cytosol] + L Proline [cytosol]
   Genes: MA_RS00325 [MA0063] or MA_RS01500 [MA0282] or MA_RS01715 [MA0323] or MA_RS05840 [MA1120] or MA_RS06420 [MA1235] or MA_RS09070 [MA1747] or MA_RS10955 [MA2110] or MA_RS11140 [MA2145] or MA_RS11800 [MA2275] or MA_RS11835 [MA2282] or MA_RS12885 [MA2478] or MA_RS16575 [MA3171] or MA_RS18685 [MA3582] or MA_RS20370 [MA3903] or MA_RS20645 [MA3957] or MA_RS20665 [MA3960] or MA_RS22205 [MA4253] or (MA_RS22570 [MA4321] and MA_RS11145 [MA2146] and MA_RS11150 [MA2147])

35. riboflavin transport in via proton symport (RIBFLVt2)
   H [extra_organism] + Riboflavin [extra_organism] => H [cytosol] + Riboflavin [cytosol]

36. electron transfer complex (RNF)
   2 ferredoxin reduced 2[4Fe 4S] [cytosol] + methanophenazine oxidized [cytosol] + Sodium [cytosol] => 2 ferredoxin oxidized 2[4Fe 4S] [cytosol] + methanophenazine reduced [cytosol] + Sodium [extra_organism]

37. sulfate transport exchange via proton symport (SO3t)
   H [extra_organism] + Sulfite [extra_organism] <=> H [cytosol] + Sulfite [cytosol]

38. sulfate transport in via proton symport (SO4t2)
   H [extra_organism] + Sulfate [extra_organism] => H [cytosol] + Sulfate [cytosol]
   Genes: MA_RS10410 [MA1999]

39. sulfur diffusion (St)
   Sulfur S [extra_organism] <=> Sulfur S [cytosol]

40. sulfate transport via ABC system (SULabc), EC 3.6.3.25
   ATP [cytosol] + H2O [cytosol] + Sulfate [extra_organism] => ADP [cytosol] + H [cytosol] + Phosphate [cytosol] + Sulfate [cytosol]
   Genes: modA [MA1237] or modA [MA2280] or modA [MA0325] or modA [MA1237] or (modA [MA2280] and modB [MA1236]) or modB [MA2281] or modB [MA3902] or (MA_RS01720 [MA0324] and MA_RS00325 [MA0063]) or (MA_RS01500 [MA0282]) or (MA_RS01715 [MA0323]) or (MA_RS06420 [MA1235]) or (MA_RS11140 [MA2145]) or (MA_RS11835 [MA2282]) or MA_RS20370 [MA3903]

41. thiamine transport via ABC system (THMabc)
   ATP [cytosol] + H2O [cytosol] + Thiamin [extra_organism] => ADP [cytosol] + H [cytosol] + Phosphate [cytosol] + Thiamin [cytosol]

42. Trimethylamine symport (TMAt2)
   H [extra_organism] + trimethylamine [extra_organism] <=> H [cytosol] + trimethylamine [cytosol]
   Genes: MA_RS02780 [MA0530] or MA_RS04815 [MA0929]

43. thiosulfate transport via ABC system (TSULabc), EC 3.6.3.25
   ATP [cytosol] + H2O [cytosol] + Thiosulfate [extra_organism] => ADP [cytosol] + H [cytosol] + Phosphate [cytosol] + Thiosulfate [cytosol]
   Genes: modA [MA1237] or modA [MA2280] or modA [MA0325] or modA [MA1237] or (modA [MA2280] and modB [MA1236]) or modB [MA2281] or modB [MA3902] or (MA_RS01720 [MA0324] and MA_RS00325 [MA0063]) or (MA_RS01500 [MA0282]) or (MA_RS01715 [MA0323]) or (MA_RS06420 [MA1235]) or (MA_RS11140 [MA2145]) or (MA_RS11835 [MA2282]) or MA_RS20370 [MA3903]

44. unknown cobalamin degradation product diffusion (UNK_CBL1DEGt)
   unknown degradation product of cbl1 for adocbl HBI synthesis [extra_organism] <=> unknown degradation product of cbl1 for adocbl HBI synthesis [cytosol]

45. unknown riboflavin degradation product diffusion (UNK_RBFDEGt)
   unknown riboflavin degradation product [extra_organism] <=> unknown riboflavin degradation product [cytosol]

46. L valine reversible transport via proton symport (VALt2r)
   H [extra_organism] + L Valine [extra_organism] <=> H [cytosol] + L Valine [cytosol]
   Genes: MA_RS17940 [MA3437] and MA_RS17945 [MA3438]

47. zinc transport via ABC system (ZNabc), EC 3.6.3.5
   ATP [cytosol] + H2O [cytosol] + Zinc [extra_organism] => ADP [cytosol] + H [cytosol] + Phosphate [cytosol] + Zinc [cytosol]
   Genes: MA_RS00115 [MA0023] and MA_RS00125 [MA0025] and MA_RS00120 [MA0024]

48. cadmium transport out via ABC system (CD2abc1), EC 3.6.3.3, 3.6.3.46
   ATP [cytosol] + Cadmium [cytosol] + H2O [cytosol] => ADP [cytosol] + Cadmium [extra_organism] + H [cytosol] + Phosphate [cytosol]
   Genes: MA_RS00900 [MA0166] or MA_RS06960 [MA1342] or MA_RS18930 [MA3632]

49. cadmium transport in via ABC system (CD2abc2), EC 3.6.3.46
   ATP [cytosol] + Cadmium [extra_organism] + H2O [cytosol] => ADP [cytosol] + Cadmium [cytosol] + H [cytosol] + Phosphate [cytosol]
   Genes: MA_RS00900 [MA0166] or MA_RS06960 [MA1342] or MA_RS18930 [MA3632]

50. Copper transport via ABC system (Cuabc), EC 3.6.3.4
   ATP [cytosol] + Cu2 [extra_organism] + H2O [cytosol] => ADP [cytosol] + Cu2 [cytosol] + H [cytosol] + Phosphate [cytosol]
   Genes: MA_RS20865 [MA3999]

51. Copper export via ATPase (Cut1), EC 3.6.3, 3.6.3.4
   ATP [cytosol] + Cu2 [cytosol] + H2O [cytosol] => ADP [cytosol] + Cu2 [extra_organism] + H [cytosol] + Phosphate [cytosol]
   Genes: MA_RS00900 [MA0166] or MA_RS06960 [MA1342] or MA_RS14860 [MA2833] or MA_RS18930 [MA3632]

52. magnesium transport via ABC system (MG2abc), EC 3.6.3.2
   ATP [cytosol] + H2O [cytosol] + magnesium [extra_organism] => ADP [cytosol] + H [cytosol] + magnesium [cytosol] + Phosphate [cytosol]
   Genes: MA_RS08700 [MA1678] or MA_RS13005 [MA2501] or MA_RS14860 [MA2833] or MA_RS21300 [MA4082] or MA_RS22895 [MA4378]

53. magnesium transport in/out via permease no H (MGt5)
   magnesium [cytosol] <=> magnesium [extra_organism]
   Genes: corA [MA1721] or MA_RS07460 [MA1436] or MA_RS07465 [MA1437]

54. nickel transport via ABC system (NIabc), EC 3.6.3.24
   ATP [cytosol] + H2O [cytosol] + nickel [extra_organism] => ADP [cytosol] + H [cytosol] + nickel [cytosol] + Phosphate [cytosol]
   Genes: MA_RS01600 [MA0302] or MA_RS04600 [MA0883] or MA_RS06485 [MA1249] or MA_RS06490 [MA1250] or MA_RS15950 [MA3048] or MA_RS18045 [MA3455] or MA_RS18080 [MA3461] or MA_RS20385 [MA3905] or (MA_RS22175 [MA4247] and MA_RS01595 [MA0301]) or nikB [MA0881] or MA_RS06475 [MA1247] or MA_RS15955 [MA3049] or nikB [MA3462] or MA_RS20390 [MA3906] or (nikB [MA4250] and MA_RS01590 [MA0300]) or nikC [MA0880] or nikC [MA1246] or MA_RS15960 [MA3050] or nikC [MA3458] or nikC [MA3463] or nikC [MA3907] or (MA_RS22195 [MA4251] and MA_RS01585 [MA0299]) or MA_RS03655 [MA0698] or MA_RS04400 [MA0844] or MA_RS04570 [MA0878] or MA_RS04575 [MA0879] or MA_RS06465 [MA1245] or MA_RS12885 [MA2478] or MA_RS12890 [MA2479] or MA_RS15940 [MA3046] or MA_RS15945 [MA3047] or nikD [MA3457] or MA_RS18095 [MA3464] or MA_RS20400 [MA3908] or MA_RS20405 [MA3909] or MA_RS22200 [MA4252] or MA_RS22205 [MA4253] or MA_RS23990 [MA4597] or (MA_RS23995 [MA4598] and MA_RS01580 [MA0298]) or (MA_RS01585 [MA0299]) or (MA_RS03650 [MA0697]) or (MA_RS03655 [MA0698]) or (MA_RS04400 [MA0844]) or (MA_RS04570 [MA0878]) or (MA_RS04575 [MA0879]) or (MA_RS06460 [MA1244]) or (MA_RS12860 [MA2474]) or (MA_RS12885 [MA2478]) or (MA_RS15945 [MA3047]) or (MA_RS18050 [MA3456]) or (MA_RS18095 [MA3464]) or (MA_RS20400 [MA3908]) or (MA_RS20405 [MA3909]) or (MA_RS22200 [MA4252]) or (MA_RS22205 [MA4253]) or (MA_RS23990 [MA4597]) or MA_RS23995 [MA4598]

55. nickel transport in/out via permease no H (NIt5)
   nickel [cytosol] <=> nickel [extra_organism]
   Genes: corA [MA1721]

Genes: MA_RS08700, MA_RS14860, MA_RS21300, MA_RS22895, MA_RS00900, MA_RS06960, MA_RS18930, MA_RS18820, corA, MA_RS07460, MA_RS07465, MA_RS20865, MA_RS00750, feoB, MA_RS04940, MA_RS05895, MA_RS06230, MA_RS06410, MA_RS11165, MA_RS14535, MA_RS17530, MA_RS18030, MA_RS18985, MA_RS20460, MA_RS23630, MA_RS24035, MA_RS06380, MA_RS06610, MA2778, MA_RS20530, MA_RS04945, MA_RS05890, MA_RS06235, MA_RS06415, MA_RS09630, MA_RS11160, MA_RS17535, MA_RS18025, MA_RS18980, MA_RS20470, MA_RS23635, MA_RS24030, MA_RS14530, MA_RS05875, MA_RS05885, MA_RS14540, MA_RS06395, MA_RS06400, MA_RS06405, MA_RS09650, MA_RS14520, MA_RS04950, MA_RS11195, MA_RS17525, MA_RS18975, MA_RS11155, MA_RS11180, MA_RS00105, MA_RS00325, MA_RS01500, MA_RS01715, MA_RS05840, MA_RS06420, MA_RS09070, MA_RS10955, MA_RS11140, MA_RS11800, MA_RS11835, MA_RS12885, MA_RS16575, MA_RS18685, MA_RS20370, MA_RS20645, MA_RS20665, MA_RS22205, MA_RS22570, MA_RS11145, MA_RS11150, MA_RS17940, MA_RS17945, MA_RS10945, MA_RS09680, MA_RS13005, MA_RS00115, MA_RS00125, MA_RS00120, MA_RS01600, MA_RS04600, MA_RS06485, MA_RS06490, MA_RS15950, MA_RS18045, MA_RS18080, MA_RS20385, MA_RS22175, MA_RS01595, nikB, MA_RS06475, MA_RS15955, MA_RS20390, MA_RS01590, nikC, MA_RS15960, MA_RS22195, MA_RS01585, MA_RS03655, MA_RS04400, MA_RS04570, MA_RS04575, MA_RS06465, MA_RS12890, MA_RS15940, MA_RS15945, nikD, MA_RS18095, MA_RS20400, MA_RS20405, MA_RS22200, MA_RS23990, MA_RS23995, MA_RS01580, MA_RS03650, MA_RS06460, MA_RS12860, MA_RS18050, pstA, pstB, pstC, MA_RS04620, MA_RS20230, MA_RS20235, MA_RS10410, modA, modB, MA_RS01720, MA_RS02780, MA_RS04815